VIR1 is a subunit of the MIS complex involved in m6A methylation of meiotic mRNA
Organism: Saccharomyces cerevisiae S288C
Type: Gene Ontology causal activity model

Activities:
1. activity of VIR1 [mutant phenotype: PMID 36930734]
   part of: meiotic cell cycle [PMID 36930734]
Other statements:
- RNA N6-methyladenosine methyltransferase complex
- VIR1
- VIR1 (part of RNA N6-methyladenosine methyltransferase complex) [physical interaction: PMID 36930734]

Gene products: VIR1